# abscisic-aldehyde oxidase
EC 1.2.3.14
Class: Oxidoreductases > Acting on the aldehyde or oxo group of donors > With oxygen as acceptor
Systematic name: abscisic-aldehyde:oxygen oxidoreductase
Also called: abscisic aldehyde oxidase; AAO3; AOd; AOdelta

Reaction
abscisic aldehyde + H2O + O2 = abscisate + H2O2

Reactions in KEGG
Abscisic aldehyde + H2O + Oxygen <=> Abscisate + Hydrogen peroxide (R06957)

Substrates
abscisic aldehyde; H2O; O2

Products
abscisate; H2O2

Pathways
Carotenoid biosynthesis (map00906)
Metabolic pathways (map01100)
Biosynthesis of secondary metabolites (map01110)

Comment
Acts on both (+)- and (-)-abscisic aldehyde. Involved in the abscisic-acid biosynthesis pathway in plants, along with EC 1.1.1.288, (xanthoxin dehydrogenase), EC 1.13.11.51 (9-cis-epoxycarotenoid dioxygenase) and EC 1.14.14.137 [(+)-abscisic acid 8'-hydroxylase]. While abscisic aldehyde is the best substrate, the enzyme also acts with indole-3-aldehyde, 1-naphthaldehyde and benzaldehyde as substrates, but more slowly [3].

Orthologs
abscisic-aldehyde oxidase (AAO3, K09842): Arabidopsis AAO3

History
EC 1.2.3.14 created 2005

References
Sagi M et al. Aldehyde oxidase and xanthine dehydrogenase in a flacca tomato mutant with deficient abscisic acid and wilty phenotype Plant Physiol 120:571-8 (1999) PMID:10364409
Seo M et al. The Arabidopsis aldehyde oxidase 3 (AAO3) gene product catalyzes the final step in abscisic acid biosynthesis in leaves. Proc Natl Acad Sci U S A 97:12908-13 (2000) PMID:11050171
Seo M et al. Abscisic aldehyde oxidase in leaves of Arabidopsis thaliana. Plant J 23:481-8 (2000) PMID:10972874
